a tetraketide-[naphthomycin PKS] (cpd48959) in ModelSEED biochemistry

formula C29H43N4O13PR2S, charge 0; SMILES *[NH2+][C@@H](COP(=O)([O-])OCC(C)(C)[C@@H](O)C(=O)NCCC(=O)NCCSC(=O)C(C)C(=O)CC(=O)C(C)C(O)c1cc(N)cc(O)c1)C(*)=O

Synonyms: a 7-(3-amino-5-hydroxyphenyl)-7-hydroxy-2,6-dimethyl-3,5-dioxoheptanoyl-[naphthomycin PKS]

MetaCyc Tetraketide-Naphthomycin-PKS

Formed in:
- NADPH + 4 H+ + Malonyl-CoA + 2 D-methylmalonyl-CoA + a 3-amino-5-hydroxybenzoyl-[naphthomycin PKS] <=> NADP + 3 CoA + 3 CO2 + a tetraketide-[naphthomycin PKS] (rxn57492)
Consumed in:
- NADPH + O2 + H+ + a tetraketide-[naphthomycin PKS] <=> H2O + NADP + a 7-(3-amino-2,5-dihydroxyphenyl)-7-hydroxy-2,6-dimethyl-3,5-dioxoheptanoyl-[naphthomycin PKS] (rxn58108)